Organism: Homo sapiens
Source: CellTypist, cell type

Members (16):
1. APOC1, CA1, CTAG2, FAM178B, GATA2, GYPA, GYPB, HBA2, IFIT1B, KCNH2, KLRF2, PRDX2, TCL1B, TESPA1, TRAV24, TRBV10-2

Category: Erythroid